Organism: Gloeothece citriformis (strain PCC 7424) (Cyanothece sp. (strain PCC 7424))

Sub-pathway: L-leucine from 3-methyl-2-oxobutanoate
Step 1 of 4: 2-isopropylmalate synthase, gene leuA (PCC7424_1126), UniProt B7KJX8, EC 2.3.3.13
  3-methyl-2-oxobutanoate + acetyl-CoA + H2O = (2S)-2-isopropylmalate + CoA + H(+) [RHEA:21524]
  Cofactors: Mn(2+)
  Location: Cytoplasm
  Function: Catalyzes the condensation of the acetyl group of acetyl-CoA with 3-methyl-2-oxobutanoate (2-ketoisovalerate) to form 3-carboxy-3-hydroxy-4-methylpentanoate (2-isopropylmalate).
  Evidence for the pathway: by sequence model
Step 2 of 4: 3-isopropylmalate dehydratase large subunit, gene leuC (PCC7424_0849), UniProt B7KH96, EC 4.2.1.33
  (2R,3S)-3-isopropylmalate = (2S)-2-isopropylmalate [RHEA:32287]
  Cofactors: [4Fe-4S] cluster
  Function: Catalyzes the isomerization between 2-isopropylmalate and 3-isopropylmalate, via the formation of 2-isopropylmaleate.
  Evidence for the pathway: by sequence model

Pathway: L-leucine biosynthesis (amino-acid biosynthesis) in Gloeothece citriformis (strain PCC 7424) (Cyanothece sp. (strain PCC 7424)).
